EEF1A1: innate immunity interactions
Curated in InnateDB. Organism: Homo sapiens.

ADRB2 interacts with EEF1A1 (physical association). coimmunoprecipitation, epithelial cell, embryonic kidney cell line, PMID 23798571; affinity chromatography technology, PMID 23798571
Complex of 10 interactors (physical association). anti tag coimmunoprecipitation, epithelial cell, cervical cancer cell line, PMID 18671972
Complex of 17 interactors (physical association). anti tag coimmunoprecipitation, epithelial cell, embryonic kidney cell line, PMID 21827211
Complex of 18 interactors (physical association). pull down, epithelial cell, embryonic kidney cell line, PMID 21827211
EEF1A1 interacts with CCL18 (physical association). two hybrid, PMID 16169070
EEF1A1 interacts with MYSM1 (physical association). pull down, epithelial cell, embryonic kidney cell line, PMID 17707232; affinity chromatography technology, PMID 17707232
NFKBIL1 interacts with EEF1A1 (physical association). anti bait coimmunoprecipitation, epithelial cell, embryonic kidney cell line, PMID 17855452
NFKBIL1 physically interacts with EEF1A1 (physical interaction). anti tag coimmunoprecipitation, epithelial cell, uterine cervix, PMID 17855452
TPT1 interacts with EEF1A1 (physical association). anti bait coimmunoprecipitation, epithelial cell, cervical cancer cell line, PMID 14623968